RHEA:76511: 5-deoxystrigol + H2O = 5-deoxystrigol ABC-rings + 5-hydroxy-3-methylfuran-2(5H)-one

Left side:
- 5-deoxystrigol: CHEBI:81466; formula C19H22O5, charge 0; SMILES CC1=C[C@H](O/C=C2/C(=O)O[C@@H]3C4=C(CCCC4(C)C)C[C@H]23)OC1=O
- H2O [water]: CHEBI:15377; formula H2O, charge 0; SMILES O
Right side:
- 5-deoxystrigol ABC-rings: CHEBI:81465; formula C14H18O3, charge 0; SMILES CC1(C)CCCC2=C1[C@H]1OC(=O)/C(=C/O)[C@H]1C2
- 5-hydroxy-3-methylfuran-2(5H)-one: CHEBI:195253; formula C5H6O3, charge 0; SMILES CC1=CC(O)OC1=O
Reaction SMILES (left to right): [H][C@]12OC(=O)/C(=C/O[C@H]3C=C(C)C(=O)O3)[C@@]1([H])CC1=C2C(C)(C)CCC1.[H]O[H]>>[H][C@]12OC(=O)/C(=C/O)[C@@]1([H])CC1=C2C(C)(C)CCC1.CC1=CC(O)OC1=O
Status: approved, chemically balanced.

Enzymes curated in Swiss-Prot (1 proteins, 1 organisms):
- Arabidopsis thaliana (Mouse-ear cress): CXE15, Strigolactones hydrolase CXE15 (Q9FG13; physiological direction left-to-right; experimental; PMID:34764442)

Literature: PMID:34764442
